GMP biosynthesis in Cereibacter sphaeroides (strain ATCC 17029 / ATH 2.4.9) (Rhodobacter sphaeroides)

Class: Purine metabolism

Sub-pathway: GMP from XMP (L-Gln route)
Step 1 of 1: GMP synthase [glutamine-hydrolyzing], gene guaA (Rsph17029_1635), UniProt A3PK79, EC 6.3.5.2
  XMP + L-glutamine + ATP + H2O = GMP + L-glutamate + AMP + diphosphate + 2 H(+) [RHEA:11680]
  Evidence for the pathway: by sequence model
